A KEGG ortholog group

## Pathways
Cytokine-cytokine receptor interaction (map04060)
Viral protein interaction with cytokine and cytokine receptor (map04061)
Chemokine signaling pathway (map04062)
Human cytomegalovirus infection (map05163)
Kaposi sarcoma-associated herpesvirus infection (map05167)

## Functional classification
KEGG Orthology (KO) > Brite Hierarchies > Protein families: signaling and cellular processes > G protein-coupled receptors
KEGG Orthology (KO) > Brite Hierarchies > Protein families: signaling and cellular processes > Cytokine receptors
KEGG Orthology (KO) > Brite Hierarchies > Protein families: signaling and cellular processes > CD molecules
G protein-coupled receptors > Rhodopsin family > Chemokine > CC Chemokine
Cytokine receptors > Chemokine receptors > CC Chemokine
CD molecules > Proteins

This ortholog is C-C chemokine receptor type 1.
KEGG ortholog K04176
Symbol: CCR1, CD191

## Genes in model organisms
Homo sapiens (human): CCR1
Mus musculus (house mouse): Ccr1, Ccr1l1
Rattus norvegicus (rat): Ccr1l1, Ccr1

## Cross-references
GO: 0016493

## References
Neote K et al. Molecular cloning, functional expression, and signaling characteristics of a C-C chemokine receptor. Cell 72:415-25 (1993) PMID:7679328
